A glycan

## Properties
* Mass: 1563.4 (Cer)
* Composition: (Gal)2 (GalNAc)1 (Glc)1 (Neu5Ac)3 (Cer)1

## Pathways
* Glycosphingolipid biosynthesis - ganglio series (map00604)
* Metabolic pathways (map01100)

## Classification
* Lipids > SP  Sphingolipids > SP06 Acidic glycosphingolipids > SP0601 Gangliosides

The glycan described above: GT1a
KEGG glycan G00112
Also called: (Gal)2 (GalNAc)1 (Glc)1 (Neu5Ac)3 (Cer)1

## Comment
* Same as: C06138
